Gluconeogenesis in Nitrosospira multiformis (strain ATCC 25196 / NCIMB 11849 / C 71)

Class: Carbohydrate biosynthesis

Member: Glucose-6-phosphate isomerase, gene pgi (Nmul_A0469), UniProt Q2YBU4, EC 5.3.1.9
  alpha-D-glucose 6-phosphate = beta-D-fructose 6-phosphate [RHEA:11816]
  Location: Cytoplasm
  Function: Catalyzes the reversible isomerization of glucose-6-phosphate to fructose-6-phosphate.
  Evidence for the pathway: by sequence model
